Organism: Arabidopsis thaliana
Source: PlantGSEA

Genes (59):
AT1G22270 MGT3 WIH1 MGT4 HTA8 GAMMA-H2AX PP2CA EXO70A3 BUBR1 CPI1 PHB6 PHB2 PHB4 HB53 RPS6 TSD2 CYTC-1 HTA2 SUB DFB TAR2 MGT2 CTF18 PCN NPY2
QQT1 HTA13 EXO70D1 RPT2a HSP81-3 HSP81-2 DOT2 HTA6 PHB3 BUB3.1 NOXY2 NIP5;1 RR5 EXO70G1 ABCI17 ATE2F2 SVL1 RRG MAD2 GLP5 MCM2 EMB3010 PLDP2 PHB1 GL22
EXO70H7 AT1G31080 NET4A HPY2 TAA1 FKBP53 AT5G46520 PDR2 CDC48

Set: ROOT_MERISTEM
PO:0006085 root meristem
Collection: other
